Arsenic (part 5 of 6)
Rattus norvegicus, Comparative Toxicogenomics Database, MeSH D001151

- [[sodium arsenite results in increased abundance of Arsenic] which affects lipid catabolic process] which results in increased abundance of Malondialdehyde, in Ovary (PMID 32402895)
- [[sodium arsenite results in increased abundance of Arsenic] which affects lipid catabolic process] which results in increased abundance of Malondialdehyde, in Brain (PMID 35307918)
- [[sodium arsenite results in increased abundance of Arsenic] which affects lipid catabolic process] which results in increased abundance of Thiobarbituric Acid Reactive Substances, in Kidney (PMID 33026618)
- [[sodium arsenite results in increased abundance of Arsenic] which affects lipid catabolic process] which results in increased abundance of Thiobarbituric Acid Reactive Substances, in Liver (PMID 33026618)
- [sodium arsenite results in increased abundance of Arsenic] which results in increased lipid catabolic process, in Testis (PMID 33127376)
- [sodium arsenite results in increased abundance of Arsenic] which results in increased lipid catabolic process, in Epididymis (PMID 33127376)
- [[sodium arsenite results in increased abundance of Arsenic] which results in increased lipid catabolic process] which results in increased abundance of Malondialdehyde, in Testis (PMID 33127376)
- [[sodium arsenite results in increased abundance of Arsenic] which results in increased lipid catabolic process] which results in increased abundance of Malondialdehyde, in Epididymis (PMID 33127376)
- Succimer inhibits the reaction [[[sodium arsenite results in increased abundance of Arsenic] which affects lipid catabolic process] which results in increased abundance of Malondialdehyde], in Uterus (PMID 32402895)
- Succimer inhibits the reaction [[[sodium arsenite results in increased abundance of Arsenic] which affects lipid catabolic process] which results in increased abundance of Malondialdehyde], in Ovary (PMID 32402895)
- Arsenic results in decreased lipid homeostasis, in Mitochondria, Liver (PMID 24295472)
- [Arsenic results in decreased lipid homeostasis] which results in decreased abundance of Phospholipids, in Mitochondria, Liver (PMID 24295472)
- [Arsenic results in decreased lipid homeostasis] which results in increased abundance of Cholesterol, in Mitochondria, Liver (PMID 24295472)
- [Arsenic results in decreased lipid homeostasis] which results in increased abundance of Fatty Acids, Nonesterified, in Mitochondria, Liver (PMID 24295472)
- [Arsenic results in decreased lipid homeostasis] which results in increased abundance of Triglycerides, in Mitochondria, Liver (PMID 24295472)
- Ascorbic Acid inhibits the reaction [Arsenic results in decreased lipid homeostasis], in Mitochondria, Liver (PMID 24295472)
- Ascorbic Acid inhibits the reaction [[Arsenic results in decreased lipid homeostasis] which results in decreased abundance of Phospholipids], in Mitochondria, Liver (PMID 24295472)
- Ascorbic Acid inhibits the reaction [[Arsenic results in decreased lipid homeostasis] which results in increased abundance of Cholesterol], in Mitochondria, Liver (PMID 24295472)
- Ascorbic Acid inhibits the reaction [[Arsenic results in decreased lipid homeostasis] which results in increased abundance of Fatty Acids, Nonesterified], in Mitochondria, Liver (PMID 24295472)
- Ascorbic Acid inhibits the reaction [[Arsenic results in decreased lipid homeostasis] which results in increased abundance of Triglycerides], in Mitochondria, Liver (PMID 24295472)
- diallyl trisulfide inhibits the reaction [Arsenic results in decreased lipid homeostasis], in Mitochondria, Liver (PMID 24295472)
- diallyl trisulfide inhibits the reaction [[Arsenic results in decreased lipid homeostasis] which results in decreased abundance of Phospholipids], in Mitochondria, Liver (PMID 24295472)
- diallyl trisulfide inhibits the reaction [[Arsenic results in decreased lipid homeostasis] which results in increased abundance of Cholesterol], in Mitochondria, Liver (PMID 24295472)
- diallyl trisulfide inhibits the reaction [[Arsenic results in decreased lipid homeostasis] which results in increased abundance of Fatty Acids, Nonesterified], in Mitochondria, Liver (PMID 24295472)
- diallyl trisulfide inhibits the reaction [[Arsenic results in decreased lipid homeostasis] which results in increased abundance of Triglycerides], in Mitochondria, Liver (PMID 24295472)
- Apigenin inhibits the reaction [[[Arsenic Trioxide results in increased abundance of Arsenic] which results in increased lipid oxidation] which results in increased abundance of Malondialdehyde], in PC12 Cells (PMID 37730986)
- Arsenic results in increased lipid oxidation, in Mitochondria, Liver (PMID 24295472)
- Arsenic results in increased lipid oxidation, in Kidney (PMID 24348802)
- Arsenic results in increased lipid oxidation, in Liver (PMID 25062976, 36850985)
- [Arsenic results in increased lipid oxidation] which results in increased abundance of Lipid Peroxides, in Mitochondria, Liver (PMID 24295472)
- [Arsenic results in increased lipid oxidation] which results in increased abundance of Lipid Peroxides, in Liver (PMID 25062976)
- [Arsenic results in increased lipid oxidation] which results in increased abundance of Thiobarbituric Acid Reactive Substances, in Mitochondria, Liver (PMID 24295472)
- [Arsenic results in increased lipid oxidation] which results in increased abundance of Thiobarbituric Acid Reactive Substances, in Kidney (PMID 24348802)
- [Arsenic results in increased lipid oxidation] which results in increased abundance of Thiobarbituric Acid Reactive Substances, in Liver (PMID 25062976, 36850985)
- [Arsenic Trioxide results in increased abundance of Arsenic] which results in increased lipid oxidation, in PC12 Cells (PMID 37730986)
- [[Arsenic Trioxide results in increased abundance of Arsenic] which results in increased lipid oxidation] which results in increased abundance of Malondialdehyde, in PC12 Cells (PMID 37730986)
- Ascorbic Acid inhibits the reaction [Arsenic results in increased lipid oxidation], in Mitochondria, Liver (PMID 24295472)
- Ascorbic Acid inhibits the reaction [[Arsenic results in increased lipid oxidation] which results in increased abundance of Lipid Peroxides], in Mitochondria, Liver (PMID 24295472)
- Ascorbic Acid inhibits the reaction [[Arsenic results in increased lipid oxidation] which results in increased abundance of Thiobarbituric Acid Reactive Substances], in Mitochondria, Liver (PMID 24295472)
- diallyl trisulfide inhibits the reaction [Arsenic results in increased lipid oxidation], in Mitochondria, Liver (PMID 24295472)
- diallyl trisulfide inhibits the reaction [[Arsenic results in increased lipid oxidation] which results in increased abundance of Lipid Peroxides], in Mitochondria, Liver (PMID 24295472)
- diallyl trisulfide inhibits the reaction [[Arsenic results in increased lipid oxidation] which results in increased abundance of Lipid Peroxides], in Liver (PMID 25062976)
- diallyl trisulfide inhibits the reaction [[Arsenic results in increased lipid oxidation] which results in increased abundance of Thiobarbituric Acid Reactive Substances], in Mitochondria, Liver (PMID 24295472)
- diallyl trisulfide inhibits the reaction [[Arsenic results in increased lipid oxidation] which results in increased abundance of Thiobarbituric Acid Reactive Substances], in Liver (PMID 25062976)
- Grape Seed Extract inhibits the reaction [Arsenic results in increased lipid oxidation], in Kidney (PMID 24348802)
- Grape Seed Extract inhibits the reaction [[Arsenic results in increased lipid oxidation] which results in increased abundance of Thiobarbituric Acid Reactive Substances], in Kidney (PMID 24348802)
- [Lead co-treated with Cadmium co-treated with Mercury co-treated with Arsenic] results in increased lipid oxidation, in Liver (PMID 37676925)
- [[Lead co-treated with Cadmium co-treated with Mercury co-treated with Arsenic] results in increased lipid oxidation] which results in increased abundance of Malondialdehyde, in Liver (PMID 37676925)
- Melatonin inhibits the reaction [[[sodium arsenite results in increased abundance of Arsenic] which results in increased lipid oxidation] which results in increased abundance of Malondialdehyde], in Aorta (PMID 35598369)
- Melatonin inhibits the reaction [[[sodium arsenite results in increased abundance of Arsenic] which results in increased lipid oxidation] which results in increased abundance of Malondialdehyde], in Liver (PMID 38229313)
- nobiletin inhibits the reaction [[Arsenic results in increased lipid oxidation] which results in increased abundance of Thiobarbituric Acid Reactive Substances], in Liver (PMID 36850985)
- [Selenium co-treated with Zinc] inhibits the reaction [[[Lead co-treated with Cadmium co-treated with Mercury co-treated with Arsenic] results in increased lipid oxidation] which results in increased abundance of Malondialdehyde], in Liver (PMID 37676925)
- Selenium inhibits the reaction [[[Lead co-treated with Cadmium co-treated with Mercury co-treated with Arsenic] results in increased lipid oxidation] which results in increased abundance of Malondialdehyde], in Liver (PMID 37676925)
- [sodium arsenate results in increased abundance of Arsenic] which results in increased lipid oxidation, in Liver (PMID 36947368)
- [[sodium arsenate results in increased abundance of Arsenic] which results in increased lipid oxidation] which results in increased abundance of Malondialdehyde, in Liver (PMID 36947368)
- [sodium arsenite results in increased abundance of Arsenic] which results in increased lipid oxidation, in Kidney (PMID 36822304)
- [sodium arsenite results in increased abundance of Arsenic] which results in increased lipid oxidation, in Aorta (PMID 35598369)
- [sodium arsenite results in increased abundance of Arsenic] which results in increased lipid oxidation, in Liver (PMID 38229313)
- [sodium arsenite results in increased abundance of Arsenic] which results in increased lipid oxidation, in Heart (PMID 37906532)
- [sodium arsenite results in increased abundance of Arsenic] which results in increased lipid oxidation, in Prostate (PMID 38909693)
- [[sodium arsenite results in increased abundance of Arsenic] which results in increased lipid oxidation] which results in increased abundance of Malondialdehyde, in Kidney (PMID 36822304)
- [[sodium arsenite results in increased abundance of Arsenic] which results in increased lipid oxidation] which results in increased abundance of Malondialdehyde, in Aorta (PMID 35598369)
- [[sodium arsenite results in increased abundance of Arsenic] which results in increased lipid oxidation] which results in increased abundance of Malondialdehyde, in Liver (PMID 38229313)
- [[sodium arsenite results in increased abundance of Arsenic] which results in increased lipid oxidation] which results in increased abundance of Malondialdehyde, in Heart (PMID 37906532)
- [[sodium arsenite results in increased abundance of Arsenic] which results in increased lipid oxidation] which results in increased abundance of Malondialdehyde, in Prostate (PMID 38909693)
- [Sodium Fluoride co-treated with [sodium arsenate results in increased abundance of Arsenic]] results in increased lipid oxidation, in Liver (PMID 36947368)
- [[Sodium Fluoride co-treated with [sodium arsenate results in increased abundance of Arsenic]] results in increased lipid oxidation] which results in increased abundance of Malondialdehyde, in Liver (PMID 36947368)
- Sodium Fluoride inhibits the reaction [[[sodium arsenate results in increased abundance of Arsenic] which results in increased lipid oxidation] which results in increased abundance of Malondialdehyde], in Liver (PMID 36947368)
- sulforaphane inhibits the reaction [[[sodium arsenite results in increased abundance of Arsenic] which results in increased lipid oxidation] which results in increased abundance of 4-hydroxy-2-nonenal], in Heart (PMID 37906532)
- sulforaphane inhibits the reaction [[[sodium arsenite results in increased abundance of Arsenic] which results in increased lipid oxidation] which results in increased abundance of Malondialdehyde], in Heart (PMID 37906532)
- Zinc inhibits the reaction [[[Lead co-treated with Cadmium co-treated with Mercury co-treated with Arsenic] results in increased lipid oxidation] which results in increased abundance of Malondialdehyde], in Liver (PMID 37676925)
- zingerone inhibits the reaction [[[sodium arsenite results in increased abundance of Arsenic] which results in increased lipid oxidation] which results in increased abundance of Malondialdehyde], in Kidney (PMID 36822304)
- [sodium arsenite results in increased abundance of Arsenic] which results in decreased locomotion involved in locomotory behavior (PMID 29233033, 38056122)
- Vitamin E inhibits the reaction [[sodium arsenite results in increased abundance of Arsenic] which results in decreased locomotion involved in locomotory behavior] (PMID 29233033)
- [zinc chloride results in increased abundance of Zinc] inhibits the reaction [[sodium arsenite results in increased abundance of Arsenic] which results in decreased locomotion involved in locomotory behavior] (PMID 29233033)
- [[sodium arsenite results in increased abundance of Arsenic] co-treated with [Sodium Fluoride results in increased abundance of Fluorides]] affects locomotory exploration behavior (PMID 33609566)
- [sodium arsenite results in increased abundance of Arsenic] which affects lysine-acetylated histone binding, in Liver (PMID 37999580)
- [[sodium arsenite results in increased abundance of Arsenic] which affects lysine-acetylated histone binding] which binds to FCGR2B promoter, in Liver (PMID 37999580)
- [[[sodium arsenite results in increased abundance of Arsenic] which affects lysine-acetylated histone binding] which binds to FCGR2B promoter] which affects the expression of FCGR2B, in Liver (PMID 37999580)
- [[sodium arsenite results in increased abundance of Arsenic] which affects lysine-acetylated histone binding] which binds to LYVE1 promoter, in Liver (PMID 37999580)
- [[[sodium arsenite results in increased abundance of Arsenic] which affects lysine-acetylated histone binding] which binds to LYVE1 promoter] which affects the expression of LYVE1, in Liver (PMID 37999580)
- Acetaminophen promotes the reaction [Arsenic results in increased membrane lipid catabolic process], in Kidney (PMID 21219961)
- Arsenic results in increased membrane lipid catabolic process, in Kidney (PMID 21219961)
- 4,4',4''-(4-propyl-((1)H)-pyrazole-1,3,5-triyl) tris-phenol inhibits the reaction [[sodium arsenite results in increased abundance of Arsenic] which results in decreased memory], in Hippocampus, Neurons (PMID 35993674)
- benzyloxycarbonylvalyl-alanyl-aspartyl fluoromethyl ketone inhibits the reaction [[sodium arsenite results in increased abundance of Arsenic] which results in decreased memory], in Hippocampus, Neurons (PMID 35993674)
- IL1RN protein inhibits the reaction [[sodium arsenite results in increased abundance of Arsenic] which results in decreased memory], in Hippocampus, Neurons (PMID 35993674)
- Lithium Chloride inhibits the reaction [[sodium arsenite results in increased abundance of Arsenic] which results in decreased memory], in Hippocampus, Neurons (PMID 35993674)
- [sodium arsenite results in increased abundance of Arsenic] which results in decreased memory, in Hippocampus, Neurons (PMID 35993674)
- Vitamin E inhibits the reaction [[sodium arsenite results in increased abundance of Arsenic] which results in decreased memory] (PMID 29233033)
- [sodium arsenite results in increased abundance of Arsenic] which results in decreased NADH dehydrogenase (ubiquinone) activity, in Heart (PMID 37906532)
- sulforaphane inhibits the reaction [[sodium arsenite results in increased abundance of Arsenic] which results in decreased NADH dehydrogenase (ubiquinone) activity], in Heart (PMID 37906532)
- Arsenic results in decreased NADPH oxidation, in Mitochondria, Liver (PMID 24295472)
- Ascorbic Acid inhibits the reaction [Arsenic results in decreased NADPH oxidation], in Mitochondria, Liver (PMID 24295472)
- diallyl trisulfide inhibits the reaction [Arsenic results in decreased NADPH oxidation], in Mitochondria, Liver (PMID 24295472)
- Arsenic promotes the reaction [quinalphos results in increased necrotic cell death], in Kidney Tubules (PMID 32270456)
- Arsenic promotes the reaction [quinalphos results in increased necrotic cell death], in Kidney Glomerulus (PMID 32270456)
- Arsenic results in increased necrotic cell death, in Liver (PMID 25062976, 36528894)
- Buthionine Sulfoximine promotes the reaction [Arsenic results in increased necrotic cell death], in Liver (PMID 36528894)
- diallyl trisulfide inhibits the reaction [Arsenic results in increased necrotic cell death], in Liver (PMID 25062976)
- [sodium arsenite results in increased abundance of Arsenic] which results in increased necrotic cell death, in Liver (PMID 38229313)
- [sodium arsenite results in increased abundance of Arsenic] which results in increased necrotic cell death, in Heart (PMID 37906532)
- [sodium arsenite results in increased abundance of Arsenic] which results in increased necrotic cell death, in Pancreas, Islets of Langerhans (PMID 39657381)
- sulforaphane inhibits the reaction [[sodium arsenite results in increased abundance of Arsenic] which results in increased necrotic cell death], in Heart (PMID 37906532)
- Arsenic results in increased negative regulation of mitochondrial calcium ion concentration, in Mitochondria, Liver (PMID 24295472)
- Ascorbic Acid inhibits the reaction [Arsenic results in increased negative regulation of mitochondrial calcium ion concentration], in Mitochondria, Liver (PMID 24295472)
- diallyl trisulfide inhibits the reaction [Arsenic results in increased negative regulation of mitochondrial calcium ion concentration], in Mitochondria, Liver (PMID 24295472)
- Apigenin inhibits the reaction [[[Arsenic Trioxide results in increased abundance of Arsenic] which affects nitric oxide metabolic process] which results in increased abundance of Nitric Oxide], in PC12 Cells (PMID 37730986)
- Arsenic affects nitric oxide metabolic process, in Liver (PMID 25062976)
- [Arsenic affects nitric oxide metabolic process] which results in increased abundance of Nitric Oxide, in Liver (PMID 25062976)
- [Arsenic Trioxide results in increased abundance of Arsenic] which affects nitric oxide metabolic process, in PC12 Cells (PMID 37730986)
- [[Arsenic Trioxide results in increased abundance of Arsenic] which affects nitric oxide metabolic process] which results in increased abundance of Nitric Oxide, in PC12 Cells (PMID 37730986)
- diallyl trisulfide inhibits the reaction [[Arsenic affects nitric oxide metabolic process] which results in increased abundance of Nitric Oxide], in Liver (PMID 25062976)
- [Lead co-treated with Cadmium co-treated with Mercury co-treated with Arsenic] affects nitric oxide metabolic process, in Liver (PMID 37676925)
- [[Lead co-treated with Cadmium co-treated with Mercury co-treated with Arsenic] affects nitric oxide metabolic process] which results in increased abundance of Nitric Oxide, in Liver (PMID 37676925)
- [Selenium co-treated with Zinc] inhibits the reaction [[[Lead co-treated with Cadmium co-treated with Mercury co-treated with Arsenic] affects nitric oxide metabolic process] which results in increased abundance of Nitric Oxide], in Liver (PMID 37676925)
- Selenium inhibits the reaction [[[Lead co-treated with Cadmium co-treated with Mercury co-treated with Arsenic] affects nitric oxide metabolic process] which results in increased abundance of Nitric Oxide], in Liver (PMID 37676925)
- [sodium arsenite results in increased abundance of Arsenic] which affects nitric oxide metabolic process, in Heart (PMID 31584213)
- [[sodium arsenite results in increased abundance of Arsenic] which affects nitric oxide metabolic process] which results in increased abundance of Nitric Oxide, in Heart (PMID 31584213)
- Zinc inhibits the reaction [[[Lead co-treated with Cadmium co-treated with Mercury co-treated with Arsenic] affects nitric oxide metabolic process] which results in increased abundance of Nitric Oxide], in Liver (PMID 37676925)
- N-(1,2,3,5,6,7-hexahydro-S-indacen-4-ylcarbamoyl)-4-(2-hydroxy-2-propanyl)-2-furansulfonamide inhibits the reaction [[[sodium arsenite results in increased abundance of Arsenic] which results in increased NLRP3 inflammasome complex assembly] which results in increased cleavage of CASP1 protein], in Insulin-Secreting Cells, Cell Line, Tumor (PMID 39657381)
- N-(1,2,3,5,6,7-hexahydro-S-indacen-4-ylcarbamoyl)-4-(2-hydroxy-2-propanyl)-2-furansulfonamide inhibits the reaction [[[sodium arsenite results in increased abundance of Arsenic] which results in increased NLRP3 inflammasome complex assembly] which results in increased expression of IL18 protein], in Insulin-Secreting Cells, Cell Line, Tumor (PMID 39657381)
- N-(1,2,3,5,6,7-hexahydro-S-indacen-4-ylcarbamoyl)-4-(2-hydroxy-2-propanyl)-2-furansulfonamide inhibits the reaction [[[sodium arsenite results in increased abundance of Arsenic] which results in increased NLRP3 inflammasome complex assembly] which results in increased expression of IL1B protein], in Insulin-Secreting Cells, Cell Line, Tumor (PMID 39657381)
- N-(1,2,3,5,6,7-hexahydro-S-indacen-4-ylcarbamoyl)-4-(2-hydroxy-2-propanyl)-2-furansulfonamide inhibits the reaction [[[sodium arsenite results in increased abundance of Arsenic] which results in increased NLRP3 inflammasome complex assembly] which results in increased expression of NLRP3 protein], in Insulin-Secreting Cells, Cell Line, Tumor (PMID 39657381)
- N-(1,2,3,5,6,7-hexahydro-S-indacen-4-ylcarbamoyl)-4-(2-hydroxy-2-propanyl)-2-furansulfonamide inhibits the reaction [[[sodium arsenite results in increased abundance of Arsenic] which results in increased NLRP3 inflammasome complex assembly] which results in increased expression of PYCARD protein], in Insulin-Secreting Cells, Cell Line, Tumor (PMID 39657381)
- [sodium arsenite results in increased abundance of Arsenic] which results in increased NLRP3 inflammasome complex assembly, in Pancreas (PMID 39657381)
- [sodium arsenite results in increased abundance of Arsenic] which results in increased NLRP3 inflammasome complex assembly, in Insulin-Secreting Cells, Cell Line, Tumor (PMID 39657381)
- [[sodium arsenite results in increased abundance of Arsenic] which results in increased NLRP3 inflammasome complex assembly] which results in increased cleavage of CASP1 protein, in Insulin-Secreting Cells, Cell Line, Tumor (PMID 39657381)
- [[sodium arsenite results in increased abundance of Arsenic] which results in increased NLRP3 inflammasome complex assembly] which results in increased expression of and results in increased cleavage of CASP1 protein, in Pancreas (PMID 39657381)
- [[sodium arsenite results in increased abundance of Arsenic] which results in increased NLRP3 inflammasome complex assembly] which results in increased expression of IL18 protein, in Pancreas (PMID 39657381)
- [[sodium arsenite results in increased abundance of Arsenic] which results in increased NLRP3 inflammasome complex assembly] which results in increased expression of IL1B protein, in Pancreas (PMID 39657381)
- [[sodium arsenite results in increased abundance of Arsenic] which results in increased NLRP3 inflammasome complex assembly] which results in increased expression of NLRP3 protein, in Pancreas (PMID 39657381)
- [[sodium arsenite results in increased abundance of Arsenic] which results in increased NLRP3 inflammasome complex assembly] which results in increased expression of NLRP3 protein, in Insulin-Secreting Cells, Cell Line, Tumor (PMID 39657381)
- [[sodium arsenite results in increased abundance of Arsenic] which results in increased NLRP3 inflammasome complex assembly] which results in increased expression of PYCARD protein, in Pancreas (PMID 39657381)
- [[sodium arsenite results in increased abundance of Arsenic] which results in increased NLRP3 inflammasome complex assembly] which results in increased expression of PYCARD protein, in Insulin-Secreting Cells, Cell Line, Tumor (PMID 39657381)
- Arsenic results in increased ovarian follicle atresia, in Ovary (PMID 36068745)
- Arsenic affects ovulation cycle process, in Ovary (PMID 36068745)
- [Arsenic affects ovulation cycle process] which results in increased proestrus, in Ovary (PMID 36068745)
- [sodium arsenate results in increased abundance of Arsenic] inhibits the reaction [Sodium Fluoride results in increased oxidative phosphorylation], in Liver (PMID 36947368)
- [sodium arsenate results in increased abundance of Arsenic] which results in decreased oxidative phosphorylation, in Liver (PMID 36947368)
- Sodium Fluoride inhibits the reaction [[sodium arsenate results in increased abundance of Arsenic] which results in decreased oxidative phosphorylation], in Liver (PMID 36947368)
- Arsenic results in decreased peroxidase activity, in Liver (PMID 36850985)
- nobiletin inhibits the reaction [Arsenic results in decreased peroxidase activity], in Liver (PMID 36850985)
- [sodium arsenite results in increased abundance of Arsenic] which results in increased phospholipid metabolic process, in Heart (PMID 37906532)
- [[sodium arsenite results in increased abundance of Arsenic] which results in increased phospholipid metabolic process] which results in increased abundance of Phospholipids, in Heart (PMID 37906532)
- sulforaphane inhibits the reaction [[[sodium arsenite results in increased abundance of Arsenic] which results in increased phospholipid metabolic process] which results in increased abundance of Phospholipids], in Heart (PMID 37906532)
- Arsenic results in increased positive regulation of apoptotic DNA fragmentation, in Liver (PMID 24295472)
- Ascorbic Acid inhibits the reaction [Arsenic results in increased positive regulation of apoptotic DNA fragmentation], in Liver (PMID 24295472)
- diallyl trisulfide inhibits the reaction [Arsenic results in increased positive regulation of apoptotic DNA fragmentation], in Liver (PMID 24295472)
- [Arsenic co-treated with Cadmium co-treated with Lead] results in increased positive regulation of apoptotic process, in Cerebellum, Astrocytes (PMID 20829427)
- [Arsenic co-treated with Cadmium co-treated with Lead] results in increased positive regulation of apoptotic process, in Cerebral Cortex, Astrocytes (PMID 20829427)
- Arsenic results in decreased positive regulation of ATPase-coupled calcium transmembrane transporter activity, in Mitochondria, Liver (PMID 24295472)
- Ascorbic Acid inhibits the reaction [Arsenic results in decreased positive regulation of ATPase-coupled calcium transmembrane transporter activity], in Mitochondria, Liver (PMID 24295472)
- diallyl trisulfide inhibits the reaction [Arsenic results in decreased positive regulation of ATPase-coupled calcium transmembrane transporter activity], in Mitochondria, Liver (PMID 24295472)
- Arsenic results in decreased positive regulation of cell-matrix adhesion, in Sertoli Cells, Cells, Cultured (PMID 28829631)
- 4,4',4''-(4-propyl-((1)H)-pyrazole-1,3,5-triyl) tris-phenol inhibits the reaction [[sodium arsenite results in increased abundance of Arsenic] which results in increased positive regulation of cysteine-type endopeptidase activity involved in execution phase of apoptosis], in Hippocampus, Neurons (PMID 35993674)
- [sodium arsenite results in increased abundance of Arsenic] which results in increased positive regulation of cysteine-type endopeptidase activity involved in execution phase of apoptosis, in Hippocampus, Neurons (PMID 35993674)
- Arsenic results in decreased positive regulation of cytochrome-c oxidase activity, in Mitochondria, Liver (PMID 24295472)
- Ascorbic Acid inhibits the reaction [Arsenic results in decreased positive regulation of cytochrome-c oxidase activity], in Mitochondria, Liver (PMID 24295472)
- diallyl trisulfide inhibits the reaction [Arsenic results in decreased positive regulation of cytochrome-c oxidase activity], in Mitochondria, Liver (PMID 24295472)
- Arsenic results in decreased positive regulation of glutathione peroxidase activity, in Mitochondria, Liver (PMID 24295472)
- Ascorbic Acid inhibits the reaction [Arsenic results in decreased positive regulation of glutathione peroxidase activity], in Mitochondria, Liver (PMID 24295472)
- diallyl trisulfide inhibits the reaction [Arsenic results in decreased positive regulation of glutathione peroxidase activity], in Mitochondria, Liver (PMID 24295472)
- 4,4',4''-(4-propyl-((1)H)-pyrazole-1,3,5-triyl) tris-phenol inhibits the reaction [[sodium arsenite results in increased abundance of Arsenic] which results in increased positive regulation of hippocampal neuron apoptotic process], in Hippocampus, Neurons (PMID 35993674)
- IL1RN protein inhibits the reaction [[sodium arsenite results in increased abundance of Arsenic] which results in increased positive regulation of hippocampal neuron apoptotic process], in Hippocampus, Neurons (PMID 35993674)
